Organism: Roseobacter denitrificans (strain ATCC 33942 / OCh 114) (Erythrobacter sp. (strain OCh 114)) (Roseobacter denitrificans)

Sub-pathway: (S)-dihydroorotate from bicarbonate
Step 2 of 3: Aspartate carbamoyltransferase catalytic subunit, gene pyrB (RD1_3427), UniProt Q163C5, EC 2.1.3.2
  carbamoyl phosphate + L-aspartate = N-carbamoyl-L-aspartate + phosphate + H(+) [RHEA:20013]
  Evidence for the pathway: by sequence model
Step 3 of 3: Dihydroorotase, gene pyrC (RD1_3235), UniProt Q163V6, EC 3.5.2.3
  (S)-dihydroorotate + H2O = N-carbamoyl-L-aspartate + H(+) [RHEA:24296]
  Cofactors: Zn(2+)
  Function: Catalyzes the reversible cyclization of carbamoyl aspartate to dihydroorotate.
  Evidence for the pathway: by sequence model

Sub-pathway: UMP from orotate
Step 1 of 2: Orotate phosphoribosyltransferase, gene pyrE (RD1_3236), UniProt Q163V5, EC 2.4.2.10
  orotidine 5'-phosphate + diphosphate = orotate + 5-phospho-alpha-D-ribose 1-diphosphate [RHEA:10380]
  Cofactors: Mg(2+)
  Evidence for the pathway: by sequence model

Pathway: UMP biosynthesis via de novo pathway (pyrimidine metabolism) in Roseobacter denitrificans (strain ATCC 33942 / OCh 114) (Erythrobacter sp. (strain OCh 114)) (Roseobacter denitrificans).
